Pathway figure: HIV-1 infected astrocytes and the microglial proteome
Paper: HIV-1 infected astrocytes and the microglial proteome. Tong Wang, et al. J Neuroimmune Pharmacol. ;3(3):173-186. PMC2579774, F4
Automatic matches of the figure's words to Homo sapiens gene names (unchecked): GLUL, HSPA9, EGR1, TP53, ZNF148, RPLP2, CNBP, ENO1, GM2A

Caption: Proteins from infected microglia co-cultured with astrocytes, separated by DIGE and identified by LC/MS/MS () were analyzed by dynamic pathway modeling. The pathways showed significant correlations with networks associated with cell death and DNA replication, recombination and repair. Line types show the interactions between proteins: Lines with arrows stand for direct acting and lines without arrows represent protein binding only. Solid lines show direct interactions, while broken lines indicate indirect interactions. Shapes and colors represent functional classification nodes. Functions are indicated by shapes: diamonds for enzymes, squares for cytokines, rectangles for ligand-dependant nuclear factors, triangles for kinases, ovals for transcription regulators, trapezoids for transporters, and circles for miscellaneous interactions. Nodes of red color represent microglial proteins, which are up-regulated upon HIV-1 infection, while green nodes represent down-regulated proteins. Nodes without color represent proteins not input by user, but interpreted by the database as high probable interactions within the network. The abbreviations for the up- and down-regulated proteins are: (Red) CKB, creatine kinase B; GLUL: glutamine synthetase; GM2A, GM2 ganglioside activator protein; HSPA9, HSP70 protein (heat shock 70 kDa protein 9); LDHB, L-lactate dehydrogenase B chain; NAP1L1, nucleosome assembly protein 1-like 1; PPP4R2, protein phosphatase 4 regulatory subunit 2; PRDX6, peroxiredoxin 6; TKT, transketolase. (Green) CNBP, cellular nucleic-acid binding protein; ENO1, enolase-alpha; FTL1, ferritin light chain 1; PKM2, pyruvate kinase isozyme M2; RPLP2, 60S acidic ribosomal protein P2.
